# DEFA4
Organism: Homo sapiens
Identifier: P12838
Protein name: Defensin alpha 4

Regulation collected from pathway and interaction resources:
1. Binding partners, no direction known: DEFA4 [HINT, InnateDB; PMID 17088326, 30658057]

Intercellular roles and location: ecm, extracellular, intracellular, secreted